OR6K6: pathway-derived functional interactions
Reactome functional interaction network. Organism: Homo sapiens.

- OR6K6 is acted on by [activation] REEP1.
- OR6K6 is functionally linked, without direction, to [same complex, shared input] RTP1, RTP2.